Pathway figure: KEAP1 Cullin-3 E3-ubiquitin ligase complex and its roles in maintaining cellular levels of NRF2 and IKBKB
Paper: Genetic Disruption of KEAP1/CUL3 E3 Ubiquitin Ligase Complex Components is a Key Mechanism of NF-kappaB Pathway Activation in Lung Cancer. Kelsie L. Thu, et al. J Thorac Oncol. 2011 Sep;6(9):1521-1529. PMC3164321, Figure 1
Candidate Homo sapiens genes, from OCR of the figure and alias matching: KEAP1, RBX1, CUL3, IKBKB

Caption: The KEAP1 Cullin-3 E3-ubiquitin ligase complex and its roles in maintaining cellular levels of NRF2 and IKBKB. (A) When complex components are intact, KEAP1 facilitates binding of NRF2 or IKBKB which promotes their ubiquitination. This complex prevents accumulation of IKBKB and subsequent NF-κB activation. (B) Disruption of any complex component compromises function leading to stabilization and accumulation of IKBKB, and aberrant activation of NF-κB.
